L-histidine biosynthesis in Shewanella sediminis (strain HAW-EB3)

Class: Amino-acid biosynthesis

Sub-pathway: L-histidine from 5-phospho-alpha-D-ribose 1-diphosphate
Step 1 of 9: ATP phosphoribosyltransferase, gene hisG (Ssed_2541), UniProt A8FWC5, EC 2.4.2.17
  1-(5-phospho-beta-D-ribosyl)-ATP + diphosphate = 5-phospho-alpha-D-ribose 1-diphosphate + ATP [RHEA:18473]
  Cofactors: Mg(2+)
  Regulation: Feedback inhibited by histidine.
  Location: Cytoplasm
  Evidence for the pathway: by sequence model
Step 4 of 9: 1-(5-phosphoribosyl)-5-[(5-phosphoribosylamino)methylideneamino] imidazole-4-carboxamide isomerase, gene hisA (Ssed_2546), UniProt A8FWD0, EC 5.3.1.16
  1-(5-phospho-beta-D-ribosyl)-5-[(5-phospho-beta-D-ribosylamino)methylideneamino]imidazole-4-carboxamide = 5-[(5-phospho-1-deoxy-D-ribulos-1-ylimino)methylamino]-1-(5-phospho-beta-D-ribosyl)imidazole-4-carboxamide [RHEA:15469]
  Location: Cytoplasm
  Evidence for the pathway: by sequence model
Step 5 of 9: Imidazole glycerol phosphate synthase subunit HisF, gene hisF (Ssed_2547), UniProt A8FWD1, EC 4.3.2.10
  5-[(5-phospho-1-deoxy-D-ribulos-1-ylimino)methylamino]-1-(5-phospho-beta-D-ribosyl)imidazole-4-carboxamide + L-glutamine = D-erythro-1-(imidazol-4-yl)glycerol 3-phosphate + 5-amino-1-(5-phospho-beta-D-ribosyl)imidazole-4-carboxamide + L-glutamate + H(+) [RHEA:24793]
  Location: Cytoplasm
  Evidence for the pathway: by sequence model
Step 5 of 9: Imidazole glycerol phosphate synthase subunit HisH, gene hisH (Ssed_2545), UniProt A8FWC9, EC 4.3.2.10, 3.5.1.2
  5-[(5-phospho-1-deoxy-D-ribulos-1-ylimino)methylamino]-1-(5-phospho-beta-D-ribosyl)imidazole-4-carboxamide + L-glutamine = D-erythro-1-(imidazol-4-yl)glycerol 3-phosphate + 5-amino-1-(5-phospho-beta-D-ribosyl)imidazole-4-carboxamide + L-glutamate + H(+) [RHEA:24793]
  L-glutamine + H2O = L-glutamate + NH4(+) [RHEA:15889]
  Location: Cytoplasm
  Function: IGPS catalyzes the conversion of PRFAR and glutamine to IGP, AICAR and glutamate. The HisH subunit catalyzes the hydrolysis of glutamine to glutamate and ammonia as part of the synthesis of IGP and AICAR. The resulting ammonia molecule is channeled to the active site of HisF.
  Evidence for the pathway: by sequence model
